Dammarenediol-II
KEGG compound C19829
Also called: (20S)-Dammar-24-ene-3beta,20-diol; Dammar-24-ene-3beta,20-diol

## Properties
Formula: C30H52O2
Exact mass: 444.3967
Mol weight: 444.7327

## Reactions
Dammarenediol-II <=> (S)-2,3-Epoxysqualene + H2O (R09701, EC 4.2.1.125)
Dammarenediol-II + [Reduced NADPH---hemoprotein reductase] + Oxygen <=> Protopanaxadiol + [Oxidized NADPH---hemoprotein reductase] + H2O (R10540, EC 1.14.14.120, 1.14.13.183)

## Pathways
Sesquiterpenoid and triterpenoid biosynthesis (map00909)
Biosynthesis of various plant secondary metabolites (map00999)
Biosynthesis of secondary metabolites (map01110)

## Classification
Lipids > PR  Prenol lipids > PR01 Isoprenoids > PR0106 C30 isoprenoids (triterpenes) > PR010608 Dammarane triterpenoids
Phytochemical compounds > Terpenoids > Triterpenoids (C30) > Dammarenes

## Cross-references
CAS: 14351-29-2
PubChem: 135626296
KNApSAcK: C00038920
